iECUMN_1333: Transport, Outer Membrane Porin (part 1 of 2)
Organism: Escherichia coli UMN026
271 reactions and 6 genes.

1. (R)-Propane-1,2-diol transport via diffusion (extracellular to periplasm)
   (R)-Propane-1,2-diol [extracellular space] <-> (R)-Propane-1,2-diol [periplasm]
   Genes: phoE or ompF or ompN or ompC
   MetaNetX MNXR94683

2. (S)-Propane-1,2-diol transport via diffusion (extracellular to periplasm)
   (S)-Propane-1,2-diol [extracellular space] <-> (S)-Propane-1,2-diol [periplasm]
   Genes: phoE or ompF or ompN or ompC
   MetaNetX MNXR94684

3. 23cAMP transport via diffusion (extracellular to periplasm)
   2',3'-Cyclic AMP [extracellular space] <-> 2',3'-Cyclic AMP [periplasm]
   Genes: phoE or ompF or ompN or ompC
   MetaNetX MNXR94718

4. 23cCMP transport via diffusion (extracellular to periplasm)
   2',3'-Cyclic CMP [extracellular space] <-> 2',3'-Cyclic CMP [periplasm]
   Genes: phoE or ompF or ompN or ompC
   MetaNetX MNXR94720

5. 23cGMP transport via diffusion (extracellular to periplasm)
   2',3'-Cyclic GMP [extracellular space] <-> 2',3'-Cyclic GMP [periplasm]
   Genes: phoE or ompF or ompN or ompC
   MetaNetX MNXR94721

6. 23cUMP transport via diffusion (extracellular to periplasm)
   2',3'-Cyclic UMP [extracellular space] <-> 2',3'-Cyclic UMP [periplasm]
   Genes: phoE or ompF or ompN or ompC
   MetaNetX MNXR94726

7. 2,3-diaminopropionate transport via diffusion
   2,3-diaminopropionate [extracellular space] <-> 2,3-diaminopropionate [periplasm]
   Genes: phoE or ompF or ompN or ompC
   MetaNetX MNXR94728

8. Meso-2,6-Diaminoheptanedioate transport via diffusion (extracellular to periplasm)
   Meso-2,6-Diaminoheptanedioate [extracellular space] <-> Meso-2,6-Diaminoheptanedioate [periplasm]
   Genes: phoE or ompF or ompN or ompC
   MetaNetX MNXR94741

9. LalaDgluMdap (tripeptide) transport via diffusion (extracellular to periplasm)
   L-alanine-D-glutamate-meso-2,6-diaminoheptanedioate [extracellular space] <-> L-alanine-D-glutamate-meso-2,6-diaminoheptanedioate [periplasm]
   Genes: phoE or ompF or ompN or ompC
   MetaNetX MNXR94971

10. 3UMP transport via diffusion (extracellular to periplasm)
   3 UMP [extracellular space] <-> 3 UMP [periplasm]
   Genes: phoE or ompF or ompN or ompC
   MetaNetX MNXR94983

11. 4-hydroxyphenylacetaldehyde transport via diffusion (extracellular to periplasm)
   4-Hydroxyphenylacetaldehyde [extracellular space] <-> 4-Hydroxyphenylacetaldehyde [periplasm]
   Genes: phoE or ompF or ompN or ompC
   MetaNetX MNXR95017

12. Dihydroxyphenylacetaldehyde transport via diffusion (extracellular to periplasm)
   3,4-Dihydroxyphenylacetaldehyde [extracellular space] <-> 3,4-Dihydroxyphenylacetaldehyde [periplasm]
   Genes: phoE or ompF or ompN or ompC
   MetaNetX MNXR94848

13. LalaDgluMdapDala (pentapeptide) transport via diffusion (extracellular to periplasm)
   L-alanine-D-glutamate-meso-2,6-diaminoheptanedioate-D-alanine [extracellular space] <-> L-alanine-D-glutamate-meso-2,6-diaminoheptanedioate-D-alanine [periplasm]
   Genes: phoE or ompF or ompN or ompC
   MetaNetX MNXR95051

14. 3AMP transport via diffusion (extracellular to periplasm)
   3 AMP [extracellular space] <-> 3 AMP [periplasm]
   Genes: phoE or ompF or ompN or ompC
   MetaNetX MNXR94857

15. 3CMP transport via diffusion (extracellular to periplasm)
   3 CMP [extracellular space] <-> 3 CMP [periplasm]
   Genes: phoE or ompF or ompN or ompC
   MetaNetX MNXR94861

16. 3GMP transport via diffusion (extracellular to periplasm)
   Guanosine 3 phosphate [extracellular space] <-> Guanosine 3 phosphate [periplasm]
   Genes: ompF or ompN or ompC or phoE
   MetaNetX MNXR94868

17. 5-Dehydro-D-gluconate transport via diffusion (extracellular to periplasm)
   5-Dehydro-D-gluconate [extracellular space] <-> 5-Dehydro-D-gluconate [periplasm]
   Genes: phoE or ompF or ompC or ompN
   MetaNetX MNXR95067

18. 5-Methylthio-D-ribose transport via proton diffusion (extracellular to periplasm)
   5-Methylthio-D-ribose [extracellular space] <-> 5-Methylthio-D-ribose [periplasm]
   Genes: ompN or ompF or ompC or phoE
   Rhea 34955, 34958; MetaNetX MNXR95091

19. 3-hydroxypropionate transport via diffusion (extracellular to periplasm)
   3-Hydroxypropanoate [extracellular space] <-> 3-Hydroxypropanoate [periplasm]
   Genes: ompN or ompF or ompC or phoE
   Rhea 34951, 34953; MetaNetX MNXR94904

20. 4-aminobutyrate transport via diffusion (extracellular to periplasm)
   4-Aminobutanoate [extracellular space] <-> 4-Aminobutanoate [periplasm]
   Genes: phoE or ompF or ompN or ompC
   Rhea 35035, 35036; MetaNetX MNXR94993

21. Acetoacetate transport via diffusion (extracellular to periplasm)
   Acetoacetate [extracellular space] <-> Acetoacetate [periplasm]
   Genes: phoE or ompF or ompN or ompC
   Rhea 29753, 29752; MetaNetX MNXR95208

22. Acetaldehyde transport via diffusion (extracellular to periplasm)
   Acetaldehyde [extracellular space] <-> Acetaldehyde [periplasm]
   Genes: phoE or ompF or ompN or ompC
   MetaNetX MNXR95212

23. O-Acetyl-L-serine transport via diffusion (extracellular to periplasm)
   O-Acetyl-L-serine [extracellular space] <-> O-Acetyl-L-serine [periplasm]
   Genes: ompN or ompC or phoE or ompF
   Rhea 29659, 29660; MetaNetX MNXR95416

24. N-acetyl-D-galactosamine 1-phosphate transport via diffusion (extracellular to periplasm)
   N-Acetyl-D-galactosamine 1-phosphate [extracellular space] <-> N-Acetyl-D-galactosamine 1-phosphate [periplasm]
   Genes: phoE or ompF or ompN or ompC
   MetaNetX MNXR95234

25. N-acetyl-D-galactosamine transport via diffusion (extracellular to periplasm)
   N-Acetyl-D-galactosamine [extracellular space] <-> N-Acetyl-D-galactosamine [periplasm]
   Genes: phoE or ompF or ompN or ompC
   MetaNetX MNXR95244

26. Acetate transport via diffusion (extracellular to periplasm)
   Acetate [extracellular space] <-> Acetate [periplasm]
   Genes: phoE or ompF or ompN or ompC
   Rhea 27817, 27814; MetaNetX MNXR95431

27. N-acetyl-D-glucosamine 1-phosphate transport via diffusion (extracellular to periplasm)
   N-Acetyl-D-glucosamine 1-phosphate [extracellular space] <-> N-Acetyl-D-glucosamine 1-phosphate [periplasm]
   Genes: phoE or ompF or ompN or ompC
   MetaNetX MNXR95246

28. N-Acetyl-D-glucosamine transport via diffusion (extracellular to periplasm)
   N-Acetyl-D-glucosamine [extracellular space] <-> N-Acetyl-D-glucosamine [periplasm]
   Genes: phoE or ompF or ompN or ompC
   MetaNetX MNXR95252

29. Adenine transport via diffusion (extracellular to periplasm)
   Adenine [extracellular space] <-> Adenine [periplasm]
   Genes: phoE or ompF or ompN or ompC
   MetaNetX MNXR95445

30. N-acetyl-D-mannosamine transport via diffusion (extracellular to periplasm)
   N-Acetyl-D-mannosamine [extracellular space] <-> N-Acetyl-D-mannosamine [periplasm]
   Genes: phoE or ompF or ompN or ompC
   MetaNetX MNXR95277

31. N-acetylmuramate transport via diffusion (extracellular to periplasm)
   N-Acetylmuramate [extracellular space] -> N-Acetylmuramate [periplasm]
   Genes: phoE or ompF or ompN or ompC
   MetaNetX MNXR95279

32. Agmatine transport via diffusion (extracellular to periplasm)
   Agmatine [extracellular space] <-> Agmatine [periplasm]
   Genes: phoE or ompF or ompN or ompC
   MetaNetX MNXR95556

33. Alpha-ketoglutarate transport via diffusion (extracellular to periplasm)
   2-Oxoglutarate [extracellular space] <-> 2-Oxoglutarate [periplasm]
   Genes: phoE or ompF or ompN or ompC
   MetaNetX MNXR95663

34. D-alanyl-D-alanine (DalaDala) transport via diffusion (extracellular to periplasm)
   D-Alanyl-D-alanine [extracellular space] <-> D-Alanyl-D-alanine [periplasm]
   Genes: phoE or ompF or ompN or ompC
   MetaNetX MNXR95679

35. L-alanine transport via diffusion (extracellular to periplasm)
   L-Alanine [extracellular space] <-> L-Alanine [periplasm]
   Genes: phoE or ompF or ompN or ompC
   MetaNetX MNXR95706

36. Allantoin transport via diffusion (extracellular to periplasm)
   Allantoin [extracellular space] <-> Allantoin [periplasm]
   Genes: phoE or ompF or ompN or ompC
   MetaNetX MNXR95771

37. Allose transport via diffusion (extracellular to periplasm)
   D-Allose [extracellular space] <-> D-Allose [periplasm]
   Genes: phoE or ompF or ompN or ompC
   MetaNetX MNXR95776

38. AMP transport via diffusion (extracellular to periplasm)
   AMP [extracellular space] <-> AMP [periplasm]
   Genes: ompC or ompF or ompN or phoE
   MetaNetX MNXR95830

39. GlcNAc-anhMurNAc transport via diffusion (extracellular to periplasm)
   N-Acetyl-D-glucosamine(anhydrous)N-Acetylmuramic acid [extracellular space] <-> N-Acetyl-D-glucosamine(anhydrous)N-Acetylmuramic acid [periplasm]
   Genes: phoE or ompF or ompN or ompC
   MetaNetX MNXR95839

40. Arbutin transport via diffusion (extracellular to periplasm)
   Arbutin [extracellular space] -> Arbutin [periplasm]
   Genes: ompC or ompN or phoE or ompF
   Rhea 35024, 35025; MetaNetX MNXR95933

41. L-arabinose transport via diffusion (extracellular to periplasm)
   L-Arabinose [extracellular space] <-> L-Arabinose [periplasm]
   Genes: phoE or ompF or ompN or ompC
   MetaNetX MNXR95913

42. Arsenite transport via diffusion (extracellular to periplasm)
   Arsenite [extracellular space] <-> Arsenite [periplasm]
   Genes: phoE or ompF or ompN or ompC
   MetaNetX MNXR96073

43. L-arginine transport via diffusion (extracellular to periplasm)
   L-Arginine [extracellular space] <-> L-Arginine [periplasm]
   Genes: phoE or ompF or ompN or ompC
   Rhea 32145, 32143; MetaNetX MNXR95951

44. L-ascorbate transport via diffusion (extracellular to periplasm)
   L-Ascorbate [extracellular space] <-> L-Ascorbate [periplasm]
   Genes: phoE or ompF or ompN or ompC
   MetaNetX MNXR138070

45. L-aspartate transport via diffusion (extracellular to periplasm)
   L-Aspartate [extracellular space] <-> L-Aspartate [periplasm]
   Genes: phoE or ompF or ompN or ompC
   MetaNetX MNXR96107

46. L-asparagine transport via diffusion (extracellular to periplasm)
   L-Asparagine [extracellular space] <-> L-Asparagine [periplasm]
   Genes: phoE or ompF or ompN or ompC
   MetaNetX MNXR96069

47. Beta-alanine transport via diffusion (extracellular to periplasm)
   Beta-Alanine [extracellular space] <-> Beta-Alanine [periplasm]
   Genes: phoE or ompF or ompN or ompC
   MetaNetX MNXR95682

48. Cadmium (Cd+2) transport via diffusion (extracellular to periplasm)
   Cadmium [extracellular space] <-> Cadmium [periplasm]
   Genes: phoE or ompF or ompN or ompC
   Rhea 28709, 28708; MetaNetX MNXR96499

49. Biotin transport via diffusion (extracellular to periplasm)
   Biotin [extracellular space] <-> Biotin [periplasm]
   Genes: ompC or ompN or phoE or ompF
   Rhea 28459, 28461; MetaNetX MNXR96333

50. Butanesulfonate transport via diffusion (extracellular to periplasm)
   Butanesulfonate [extracellular space] <-> Butanesulfonate [periplasm]
   Genes: phoE or ompF or ompN or ompC
   MetaNetX MNXR96351

51. Butyrate transport via diffusion (extracellular to periplasm)
   Butyrate (n-C4:0) [extracellular space] <-> Butyrate (n-C4:0) [periplasm]
   Genes: phoE or ompF or ompN or ompC
   MetaNetX MNXR96352

52. Calcium (Ca+2) transport via diffusion (extracellular to periplasm), EC 3.6.3.8
   Calcium [extracellular space] <-> Calcium [periplasm]
   Genes: phoE or ompF or ompN or ompC
   Rhea 29671, 29674; MetaNetX MNXR96436

53. L-Cysteinylglycine transport via diffusion (extracellular to periplasm)
   Cys Gly [extracellular space] <-> Cys Gly [periplasm]
   Genes: phoE or ompF or ompN or ompC
   MetaNetX MNXR96658

54. Choline transport via diffusion (extracellular to periplasm)
   Choline [extracellular space] <-> Choline [periplasm]
   Genes: phoE or ompF or ompN or ompC
   Rhea 32753, 32754; MetaNetX MNXR96693

55. Chitobiose transport via diffusion (extracellular to periplasm)
   N,N'-diacetylchitobiose [extracellular space] <-> N,N'-diacetylchitobiose [periplasm]
   Genes: ompC or ompF or ompN or phoE
   MetaNetX MNXR138171

56. Chloride (Cl-1) transport via diffusion (extracellular to periplasm)
   Chloride [extracellular space] <-> Chloride [periplasm]
   Genes: phoE or ompF or ompN or ompC
   Rhea 29823, 29824; MetaNetX MNXR96797

57. CMP transport via diffusion (extracellular to periplasm)
   CMP [extracellular space] <-> CMP [periplasm]
   Genes: phoE or ompF or ompN or ompC
   MetaNetX MNXR96806

58. Chloramphenicol transport via diffusion (extracellular to periplasm)
   Chloramphenicol [extracellular space] <-> Chloramphenicol [periplasm]
   Genes: ompN or ompC or ompF or phoE
   Rhea 35288, 35290; MetaNetX MNXR96808

59. Citrate transport via diffusion (extracellular to periplasm)
   Citrate [extracellular space] <-> Citrate [periplasm]
   Genes: phoE or ompF or ompN or ompC
   Rhea 33184, 33186; MetaNetX MNXR96756

60. CO2 transport via diffusion (extracellular to periplasm)
   CO2 [extracellular space] <-> CO2 [periplasm]
   Genes: phoE or ompF or ompN or ompC
   MetaNetX MNXR96810

61. Cobalt (Co+2) transport via diffusion (extracellular to periplasm)
   Co2+ [extracellular space] <-> Co2+ [periplasm]
   Genes: phoE or ompF or ompN or ompC
   Rhea 28579, 28580; MetaNetX MNXR96821

62. Copper (Cu+2) transport via diffusion (extracellular to periplasm)
   Copper [extracellular space] <-> Copper [periplasm]
   Genes: ompC or phoE or ompF or ompN
   Rhea 28705, 28706; MetaNetX MNXR96951

63. Copper (Cu+1) transport via diffusion (extracellular to periplasm)
   Cu+ [extracellular space] <-> Cu+ [periplasm]
   Genes: phoE or ompF or ompN or ompC
   MetaNetX MNXR96954

64. 1,5-Diaminopentane transport via diffusion (extracellular to periplasm)
   1,5-Diaminopentane [extracellular space] <-> 1,5-Diaminopentane [periplasm]
   Genes: phoE or ompF or ompN or ompC
   MetaNetX MNXR97147

65. D-carnitine transport via diffusion (extracellular to periplasm)
   D-Carnitine [extracellular space] <-> D-Carnitine [periplasm]
   Genes: ompN or ompC or ompF or phoE
   Rhea 35067, 35068; MetaNetX MNXR96904

66. Cyanide transport via diffusion (extracellular to periplasm)
   Hydrogen cyanide [extracellular space] <-> Hydrogen cyanide [periplasm]
   Genes: phoE or ompF or ompN or ompC
   MetaNetX MNXR96957

67. Cyanate transport via diffusion (extracellular to periplasm)
   Cyanate [extracellular space] <-> Cyanate [periplasm]
   Genes: phoE or ompF or ompN or ompC
   MetaNetX MNXR96963

68. D-cysteine transport via diffusion (extracellular to periplasm)
   D-Cysteine [extracellular space] <-> D-Cysteine [periplasm]
   Genes: phoE or ompF or ompN or ompC
   MetaNetX MNXR96997

69. L-carnitine transport via diffusion (extracellular to periplasm)
   L-Carnitine [extracellular space] <-> L-Carnitine [periplasm]
   Genes: phoE or ompF or ompN or ompC
   Rhea 34962, 34960; MetaNetX MNXR96906

70. Cytosine transport via diffusion (extracellular to periplasm)
   Cytosine [extracellular space] <-> Cytosine [periplasm]
   Genes: phoE or ompF or ompN or ompC
   MetaNetX MNXR96928

71. L-cysteine transport via diffusion (extracellular to periplasm)
   L-Cysteine [extracellular space] <-> L-Cysteine [periplasm]
   Genes: phoE or ompF or ompN or ompC
   Rhea 29655, 29656; MetaNetX MNXR97029

72. Cytidine transport via diffusion (extracellular to periplasm)
   Cytidine [extracellular space] <-> Cytidine [periplasm]
   Genes: phoE or ompF or ompN or ompC
   MetaNetX MNXR97043

73. DIMP transport via diffusion (extracellular to periplasm)
   DIMP C10H12N4O7P [extracellular space] <-> DIMP C10H12N4O7P [periplasm]
   Genes: phoE or ompF or ompN or ompC
   MetaNetX MNXR97463

74. D-lactate transport via diffusion (extracellular to periplasm)
   D-Lactate [extracellular space] <-> D-Lactate [periplasm]
   Genes: phoE or ompF or ompN or ompC
   MetaNetX MNXR97840

75. Deoxyinosine transport via diffusion (extracellular to periplasm)
   Deoxyinosine [extracellular space] <-> Deoxyinosine [periplasm]
   Genes: phoE or ompF or ompN or ompC
   MetaNetX MNXR97466

76. Dimethyl sulfoxide transport via diffusion (extracellular to periplasm)
   Dimethyl sulfoxide [extracellular space] <-> Dimethyl sulfoxide [periplasm]
   Genes: phoE or ompF or ompN or ompC
   Rhea 29700, 29701; MetaNetX MNXR97533

77. Dimethyl sulfide transport via diffusion (extracellular to periplasm)
   Dimethyl sulfide [extracellular space] <-> Dimethyl sulfide [periplasm]
   Genes: phoE or ompF or ompN or ompC
   MetaNetX MNXR97534

78. D-Alanine transport via diffusion (extracellular to periplasm)
   D-Alanine [extracellular space] <-> D-Alanine [periplasm]
   Genes: phoE or ompF or ompN or ompC
   MetaNetX MNXR95702

79. DAMP transport via diffusion (extracellular to periplasm)
   DAMP [extracellular space] <-> DAMP [periplasm]
   Genes: phoE or ompF or ompN or ompC
   MetaNetX MNXR97136

80. Dopamine transport via diffusion (extracellular to periplasm)
   Dopamine [extracellular space] <-> Dopamine [periplasm]
   Genes: phoE or ompF or ompN or ompC
   MetaNetX MNXR97758

81. Doxorubicin transport via diffusion (extracellular to periplasm)
   Doxorubicin [extracellular space] <-> Doxorubicin [periplasm]
   Genes: ompN or ompC or ompF or phoE
   Rhea 35079, 35081; MetaNetX MNXR97760

82. D-serine transport via diffusion (extracellular to periplasm)
   D-Serine [extracellular space] <-> D-Serine [periplasm]
   Genes: phoE or ompF or ompN or ompC
   Rhea 29457, 29456; MetaNetX MNXR97799

83. DTMP transport via diffusion (extracellular to periplasm)
   DTMP [extracellular space] <-> DTMP [periplasm]
   Genes: phoE or ompF or ompN or ompC
   MetaNetX MNXR97806

84. DUMP transport via diffusion (extracellular to periplasm)
   DUMP [extracellular space] <-> DUMP [periplasm]
   Genes: phoE or ompF or ompN or ompC
   MetaNetX MNXR97813

85. Decanoate transport via diffusion (extracellular to periplasm)
   Decanoate (n-C10:0) [extracellular space] <-> Decanoate (n-C10:0) [periplasm]
   Genes: phoE or ompF or ompN or ompC
   MetaNetX MNXR97181

86. DCMP transport via diffusion (extracellular to periplasm)
   DCMP [extracellular space] <-> DCMP [periplasm]
   Genes: phoE or ompF or ompN or ompC
   MetaNetX MNXR97186

87. Ethanolamine transport via diffusion (extracellular)
   Ethanolamine [extracellular space] <-> Ethanolamine [periplasm]
   Genes: phoE or ompF or ompN or ompC
   Rhea 32750, 32749; MetaNetX MNXR97974

88. Ethanesulfonate transport via diffusion (extracellular to periplasm)
   Ethanesulfonate [extracellular space] <-> Ethanesulfonate [periplasm]
   Genes: phoE or ompF or ompN or ompC
   MetaNetX MNXR97978

89. Ethanol transport via diffusion (extracellular to periplasm)
   Ethanol [extracellular space] <-> Ethanol [periplasm]
   Genes: phoE or ompF or ompN or ompC
   Rhea 35269, 35267; MetaNetX MNXR97980

90. Fructose 6-phosphate transport via diffusion (extracellular to periplasm)
   D-Fructose 6-phosphate [extracellular space] <-> D-Fructose 6-phosphate [periplasm]
   Genes: phoE or ompF or ompN or ompC
   MetaNetX MNXR99076

91. Formaldehyde transport via diffusion (extracellular to periplasm)
   Formaldehyde [extracellular space] <-> Formaldehyde [periplasm]
   Genes: phoE or ompF or ompN or ompC
   MetaNetX MNXR99238

92. Iron (III) transport via diffusion (extracellular to periplasm)
   Iron (Fe3+) [extracellular space] <-> Iron (Fe3+) [periplasm]
   Genes: phoE or ompF or ompN or ompC
   Rhea 34973, 34972; MetaNetX MNXR99522

93. Iron (II) transport via diffusion (extracellular to periplasm)
   Fe2+ [extracellular space] <-> Fe2+ [periplasm]
   Genes: phoE or ompF or ompN or ompC
   Rhea 28488, 28487; MetaNetX MNXR99505

94. Formate transport via diffusion (extracellular to periplasm)
   Formate [extracellular space] <-> Formate [periplasm]
   Genes: phoE or ompF or ompN or ompC
   Rhea 29681, 29680; MetaNetX MNXR99620

95. Fructoselysine transporter via diffusion (extracellular)
   Fructoselysine [extracellular space] <-> Fructoselysine [periplasm]
   Genes: phoE or ompF or ompN or ompC
   Rhea 28457, 28455; MetaNetX MNXR99657

96. 2-dehydro-3-deoxy-D-gluconate transport via diffusion (extracellular to periplasm)
   2-Dehydro-3-deoxy-D-gluconate [extracellular space] <-> 2-Dehydro-3-deoxy-D-gluconate [periplasm]
   Genes: ompF or ompN or ompC or phoE
   MetaNetX MNXR138208

97. D-fructuronate transport via diffusion (extracellular)
   D-Fructuronate [extracellular space] <-> D-Fructuronate [periplasm]
   Genes: phoE or ompF or ompN or ompC
   MetaNetX MNXR99659

98. D-fructose transport via diffusion (extracellular to periplasm)
   D-Fructose [extracellular space] <-> D-Fructose [periplasm]
   Genes: phoE or ompF or ompN or ompC
   MetaNetX MNXR99663

99. L-fucose transport via diffusion (extracellular to periplasm)
   L-Fucose [extracellular space] <-> L-Fucose [periplasm]
   Genes: phoE or ompF or ompN or ompC
   MetaNetX MNXR99704

100. Fumarate transport via diffusion (extracellular to periplasm)
   Fumarate [extracellular space] <-> Fumarate [periplasm]
   Genes: phoE or ompF or ompN or ompC
   MetaNetX MNXR99715

101. Fusidic acid transport via diffusion (extracellular to periplasm)
   Fusidic acid [extracellular space] <-> Fusidic acid [periplasm]
   Genes: ompN or ompC or ompF or phoE
   Rhea 35106, 35105; MetaNetX MNXR99717

102. Glycerophosphserine transport via diffusion (extracellular to periplasm)
   Glycerophosphoserine [extracellular space] <-> Glycerophosphoserine [periplasm]
   Genes: phoE or ompF or ompN or ompC
   MetaNetX MNXR99893

103. D-glucose 1-phosphate transport via diffusion
   D-Glucose 1-phosphate [extracellular space] <-> D-Glucose 1-phosphate [periplasm]
   Genes: phoE or ompF or ompN or ompC
   MetaNetX MNXR99849

104. Glucose 6-phosphate transport via diffusion (extracellular to periplasm)
   D-Glucose 6-phosphate [extracellular space] <-> D-Glucose 6-phosphate [periplasm]
   Genes: phoE or ompF or ompN or ompC
   MetaNetX MNXR99915

105. D-galactose 1-phosphate transport via diffusion (extracellular to periplasm)
   Alpha-D-Galactose 1-phosphate [extracellular space] <-> Alpha-D-Galactose 1-phosphate [periplasm]
   Genes: phoE or ompF or ompN or ompC
   MetaNetX MNXR99923

106. Beta D-galactose transport via diffusion (extracellular to periplasm)
   Beta D-Galactose [extracellular space] <-> Beta D-Galactose [periplasm]
   Genes: phoE or ompF or ompN or ompC
   MetaNetX MNXR99953

107. Glycero-3-phosphocholine transport via diffusion (extracellular to periplasm)
   Sn-Glycero-3-phosphocholine [extracellular space] <-> Sn-Glycero-3-phosphocholine [periplasm]
   Genes: phoE or ompF or ompN or ompC
   Rhea 32912, 32911; MetaNetX MNXR99874

108. L-galactonate transport via diffusion (extracellular to periplasm)
   L-Galactonate [extracellular space] <-> L-Galactonate [periplasm]
   Genes: ompC or ompN or ompF or phoE
   MetaNetX MNXR99959

109. D-galactonate transport via diffusion (extracellular to periplasm)
   D-Galactonate [extracellular space] <-> D-Galactonate [periplasm]
   Genes: phoE or ompF or ompN or ompC
   MetaNetX MNXR99961

110. D-galactarte transport via diffusion (extracellular to periplasm)
   D-Galactarate [extracellular space] <-> D-Galactarate [periplasm]
   Genes: phoE or ompF or ompN or ompC
   Rhea 28478, 28480; MetaNetX MNXR99963

111. Glycero-3-phosphoethanolamine transport via diffusion (extracellular to periplasm)
   Sn-Glycero-3-phosphoethanolamine [extracellular space] <-> Sn-Glycero-3-phosphoethanolamine [periplasm]
   Genes: ompF or ompN or ompC or phoE
   MetaNetX MNXR99884

112. Glycerophoglycerol transport via diffusion (extracellular to periplasm)
   Glycerophosphoglycerol [extracellular space] <-> Glycerophosphoglycerol [periplasm]
   Genes: phoE or ompF or ompN or ompC
   MetaNetX MNXR99886

113. Galactitol transport via diffusion (extracellular to periplasm)
   Galactitol [extracellular space] <-> Galactitol [periplasm]
   Genes: phoE or ompF or ompN or ompC
   Rhea 33146, 33144; MetaNetX MNXR100019

114. Glycero-3-phospho-1-inositol transport via diffusion (extracellular to periplasm)
   Sn-Glycero-3-phospho-1-inositol [extracellular space] <-> Sn-Glycero-3-phospho-1-inositol [periplasm]
   Genes: phoE or ompF or ompN or ompC
   Rhea 32918, 32917; MetaNetX MNXR99888

115. D-galacturonate transport via diffusion (extracellular to periplasm)
   D-Galacturonate [extracellular space] <-> D-Galacturonate [periplasm]
   Genes: phoE or ompF or ompN or ompC
   MetaNetX MNXR100021

116. D-galactose transport via diffusion (extracellular to periplasm)
   D-Galactose [extracellular space] <-> D-Galactose [periplasm]
   Genes: phoE or ompF or ompN or ompC
   Rhea 34918, 34917; MetaNetX MNXR100025

117. D-glucosamine 6-phosphate transport via diffusion (extracellular to periplasm)
   D-Glucosamine 6-phosphate [extracellular space] <-> D-Glucosamine 6-phosphate [periplasm]
   Genes: phoE or ompF or ompN or ompC
   MetaNetX MNXR100031

118. D-glucosamine transport via diffusion (extracellular to periplasm)
   D-Glucosamine [extracellular space] <-> D-Glucosamine [periplasm]
   Genes: phoE or ompF or ompN or ompC
   MetaNetX MNXR100035

119. D-gluconate transport via diffusion (extracellular to periplasm)
   D-Gluconate [extracellular space] <-> D-Gluconate [periplasm]
   Genes: phoE or ompF or ompN or ompC
   MetaNetX MNXR100210

120. Gamma-butyrobetaine transport via diffusion (extracellular to periplasm)
   Gamma-butyrobetaine [extracellular space] <-> Gamma-butyrobetaine [periplasm]
   Genes: phoE or ompF or ompN or ompC
   Rhea 32838, 32837; MetaNetX MNXR100053

121. DGMP transport via diffusion (extracellular to periplasm)
   DGMP [extracellular space] <-> DGMP [periplasm]
   Genes: phoE or ompF or ompN or ompC
   MetaNetX MNXR97322

122. D-glucarate transport via diffusion (extracellular to periplasm)
   D-Glucarate [extracellular space] <-> D-Glucarate [periplasm]
   Genes: phoE or ompF or ompN or ompC
   Rhea 28477, 28476; MetaNetX MNXR100222

123. GDP transport via diffusion (extracellular to periplasm)
   GDP [extracellular space] <-> GDP [periplasm]
   Genes: ompN or ompC or ompF or phoE
   MetaNetX MNXR100096

124. D-glucuronate 1-phosphate transport via diffusion (extracellular to periplasm)
   D-Glucuronate 1-phosphate [extracellular space] <-> D-Glucuronate 1-phosphate [periplasm]
   Genes: phoE or ompF or ompN or ompC
   MetaNetX MNXR100231

125. D-glucuronat transport via diffusion (extracellular to periplasm)
   D-Glucuronate [extracellular space] <-> D-Glucuronate [periplasm]
   Genes: phoE or ompF or ompN or ompC
   MetaNetX MNXR100235

126. Glucose transport via diffusion (extracellular to periplasm)
   D-Glucose [extracellular space] <-> D-Glucose [periplasm]
   Genes: phoE or ompF or ompN or ompC
   MetaNetX MNXR100188

127. Glycine betaine transport via diffusion (extracellular to periplasm)
   Glycine betaine [extracellular space] <-> Glycine betaine [periplasm]
   Genes: phoE or ompF or ompN or ompC
   Rhea 28945, 28944; MetaNetX MNXR100317

128. Deoxyguanosine transport via diffusion (extracellular to periplasm)
   Deoxyguanosine [extracellular space] <-> Deoxyguanosine [periplasm]
   Genes: phoE or ompF or ompN or ompC
   MetaNetX MNXR97324

129. Glycerol-2-phosphate transport via diffusion (extracellular to periplasm)
   Glycerol 2-phosphate [extracellular space] <-> Glycerol 2-phosphate [periplasm]
   Genes: ompC or phoE or ompF or ompN
   MetaNetX MNXR100319

130. Glycerol-3-phosphate transport via diffusion (extracellular to periplasm)
   Glycerol 3-phosphate [extracellular space] <-> Glycerol 3-phosphate [periplasm]
   Genes: phoE or ompF or ompN or ompC
   Rhea 34969, 34967; MetaNetX MNXR100308

131. L-glutamine transport via diffusion (extracellular to periplasm)
   L-Glutamine [extracellular space] <-> L-Glutamine [periplasm]
   Genes: phoE or ompF or ompN or ompC
   MetaNetX MNXR100259

132. D-glycerate transport via diffusion (extracellular to periplasm)
   (R)-Glycerate [extracellular space] <-> (R)-Glycerate [periplasm]
   Genes: phoE or ompF or ompN or ompC
   MetaNetX MNXR100323

133. Glycolate transport via diffusion (extracellular to periplasm)
   Glycolate [extracellular space] <-> Glycolate [periplasm]
   Genes: phoE or ompF or ompN or ompC
   Rhea 29448, 29450; MetaNetX MNXR100333

134. Glycerol transport via diffusion (extracellular to periplasm)
   Glycerol [extracellular space] <-> Glycerol [periplasm]
   Genes: phoE or ompF or ompN or ompC
   Rhea 29676, 29678; MetaNetX MNXR100343